The DUF3078 Putative Porin (DUF3078) Family (TC 9.B.168)
========================================================

Transporter Classification Database family. Class 9: Incompletely Characterized Transport Systems; subclass 9.B: Putative transport proteins. 3 transport systems.

9.B.168.1.1  DUF3078 protein of 300 aas, an N-terminal signal sequence, and 14 putative TMSs.
Example: DUF3078 family porin of Riemerella anatipestifer [Bacteroidetes]
Protein: E4TA89 - Uncharacterized protein - Riemerella anatipestifer (strain ATCC 11845 / DSM 15868 / JCM 9532 / NCTC 11014)

9.B.168.1.2  Putative porin of 483 aas, an N-terminal signal sequence and 21 putative β-TMSs.
Example: PP of Bacteroides thetaiotamicron [Bacteroidetes]
Protein: Q8AA74 - Uncharacterized protein - Bacteroides thetaiotaomicron (strain ATCC 29148 / DSM 2079 / NCTC 10582 / E50 / VPI-5482)

9.B.168.1.3  Uncharacterized protein of 318 aas, an N-terminal signal sequence and 16 putative transmembrane β-strands.
Example: UP of Spirosoma linguale [Bacteroidetes]
Protein: D2QPR7 - Uncharacterized protein - Spirosoma linguale (strain ATCC 33905 / DSM 74 / LMG 10896)